Organism: Homo sapiens

Regulation collected from pathway and interaction resources:
BRCA1 (Breast cancer type 1 susceptibility protein) activates [this complex] [SIGNOR; PMID 10426999]
Binding partners, no direction known: DCLRE1B [SPIKE; PMID 18469862]; MDC1 [SPIKE; PMID 15279781]

Intercellular roles and location: intracellular

Target: MRE11+NBN+RAD50
Identifier: complex of O60934_P49959_Q92878